Reaction: ADP:alpha-D-aldose-1-phosphate adenylyltransferase
KEGG reaction R03142

[Equation]
ADP + alpha-D-Aldose 1-phosphate <=> Orthophosphate + ADP-aldose

[Compounds]
* ADP (C00008, C10H15N5O10P2)
* Orthophosphate (C00009, H3PO4)
* alpha-D-Aldose 1-phosphate (C00991)
* ADP-aldose (C01547)

[Enzymes]
* aldose-1-phosphate adenylyltransferase (EC 2.7.7.36)

[Comment]
* general reaction (see R08515)
